The Putative Phage Spanin 8 (Spanin8) Family (TC 1.M.8)

Transporter Classification Database family. Class 1: Channels/Pores; subclass 1.M: .

The Putative Phage Spanin 8 (Spanin8) Family

The protein with UniProt acc # R4W361 is the founding member of this family (TC# 1.M.8.1.1). It is 120 aas long with one N-terminal TMS. Other homologs were retrieved with BLAST and exhibit similar properties.